Reaction: an [E1 ubiquitin-activating enzyme]-L-cysteine (MNXM146365) + an N-terminal-monoubiquitinyl-[protein] (MNXM148064) + H(+) (MNXM1) = an [E1 ubiquitin-activating enzyme]-S-ubiquitinyl-L-cysteine (MNXM146367) + N-terminal L-alpha-amino-acid residue (MNXM729029)
Mass and charge balanced.
Compounds:
- an [E1 ubiquitin-activating enzyme]-L-cysteine (MNXM146365; metacycM:Ubiquitin-activating-protein-E1-L-cys), C3H5NOS*2, charge 0, SMILES [*]N[C@@H](CS)C([*])=O
- an N-terminal-monoubiquitinyl-[protein] (MNXM148064; metacycM:N-terminal-ubiquitinyl-proteins), C4H5N2O2*3, charge 0, SMILES [*]NCC(=O)N[C@@H]([*])C([*])=O
- H(+) (MNXM1; mnx:PROTON), H, charge 1, SMILES [H+]
- an [E1 ubiquitin-activating enzyme]-S-ubiquitinyl-L-cysteine (MNXM146367; metacycM:S-ubiquitinyl-UAP-E1-L-cysteine), C5H7N2O2S*3, charge 0, SMILES [*]NCC(=O)SC[C@H](N[*])C([*])=O
- N-terminal L-alpha-amino-acid residue (MNXM729029; chebi:78597), C2H4NO*2, charge 1, SMILES [*]C(=O)[C@H]([*])[NH3+]

The same reaction in each source database:
- MetaCyc: an [E1 ubiquitin-activating enzyme]-S-ubiquitinyl-L-cysteine + an N-terminal amino acyl-[protein] => an N-terminal-monoubiquitinyl-[protein] + an [E1 ubiquitin-activating enzyme]-L-cysteine + H+

Names: N-terminal E2 ubiquitin-conjugating enzyme
EC numbers: 2.3.2.25 (N-terminal E2 ubiquitin-conjugating enzyme)
Source identifiers: MetaCyc RXN-15565
MetaNetX MNXR119453
